Pathway figure: Applying Bioinformatic Platforms, In Vitro, and In Vivo Functional Assays in the Characterization of Genetic Variants in the GH/IGF Pathway Affecting Growth and Development
Paper: Applying Bioinformatic Platforms, In Vitro, and In Vivo Functional Assays in the Characterization of Genetic Variants in the GH/IGF Pathway Affecting Growth and Development. Sabina Domené, et al. Cells. 2021 Aug;10(8):2063. PMC8392544, F4
Automatic matches of the figure's words to Homo sapiens gene names (unchecked): GHR, STAT1, IGF1, IGF1R, STAT3, SOCS3, JAK2, IGFBP3

Caption: Schematic representation of GH action and the methodological tools applied to the characterization of genetic variants identified in different molecular players. Upon GH binding to dimerized cell-surface GH receptor (GHR), JAK2 is activated and phosphorylates specific tyrosine residues in the intracellular domain of the receptor. STAT proteins bind to these phosphotyrosine motifs through their SH2 domain, become phosphorylated (STAT-P), form homo and heterodimers, and translocate to the nucleus. In the nucleus, STATs dimers bind to specific promoter elements and regulate gene expression. Expression of insulin-like growth factor-1 (IGF1), insulin-like growth factor binding protein-3 (IGFBP-3), and acid-labile subunit (ALS) are upregulated by STAT5 homodimers. Negative regulation of STATs activation is mediated by SOCS (suppressors of cytokine signaling), PIAS (protein inhibitors of activated STATs) and PTPs (protein tyrosine phosphatases).
